A KEGG ortholog group

Functional classification
  KEGG Orthology (KO) > Not Included in Pathway or Brite > Unclassified: metabolism > Enzymes with EC numbers
  Enzymes > 2. Transferases > 2.4  Glycosyltransferases > 2.4.1  Hexosyltransferases > 2.4.1.161  this ortholog

Name of this ortholog: oligosaccharide 4-alpha-D-glucosyltransferase
KEGG ortholog K18820
Symbol: agd31B
EC: 2.4.1.161

Cross-references
  COG: COG1501
  GO: 0033825
  CAZy: GH31

References
  Larsbrink J et al. Structural enzymology of Cellvibrio japonicus Agd31B protein reveals alpha-transglucosylase activity in glycoside hydrolase family 31. J Biol Chem 287:43288-99 (2012) PMID:23132856
